Kinetic measurements of one enzymatic reaction
Anabaena sp.: sucrose synthase (EC 2.4.1.13), Q9ZEV2. Source: Sucrose metabolism in cyanobacteria: sucrose synthase from Anabaena sp. strain PCC 7119 is remarkably different from the plant enzymes with respect to substrate affinity and amino-terminal sequence (PMID 10592030).
  reverse direction; pH 7.5, 30 °C; Km(D-Fructose) 0.039 M, Vmax/Km(D-Fructose) 5e-05 katal mol^-1, concentration(CDPglucose) 0.01 M, concentration(D-Fructose) 0 to 0.1 M, Vmax 2e-06 katal l^-1
  reverse direction; pH 7.5, 30 °C; Vmax 2.2e-06 katal l^-1, Km(CDPglucose) 0.0026 M, concentration(CDPglucose) 0 to 0.01 M, Vmax/Km(CDPglucose) 0.00085 katal mol^-1, concentration(D-Fructose) 0.1 M
  forward direction; pH 6.5, 30 °C; concentration(CDP) 0.005 M, concentration(Sucrose) 0 to 0.6 M, Km(Sucrose) 0.29 M, Vmax/Km(Sucrose) 2.3e-05 katal mol^-1, Vmax 6.7e-06 katal l^-1
  forward direction; pH 6.5, 30 °C; concentration(CDP) 0 to 0.005 M, Vmax 6.7e-06 katal l^-1, Vmax/Km(CDP) 0.00181 katal mol^-1, Km(CDP) 0.0037 M, concentration(Sucrose) 0.6 M
Phaseolus aureus: sucrose synthase (EC 2.4.1.13), SS1 (Q01390). Source: The purification and properties of sucrose synthetase from etiolated Phaseolus aureus seedlings (PMID 4624446).
  forward direction; tissue seedling; rate law Michaelis-Menten; pH 7.5, 25 °C; Km(CDP) 0.00044 M

Reaction: Sucrose + CDP <-> D-Fructose + CDPglucose (SABIO-RK)